Curated chemical-gene interactions, Comparative Toxicogenomics Database
Organism: Palaemon elegans

The compound results in increased secretion of protein:
- ITP (PMID 15531641)

Compound: Copper (MeSH D003300)
